One lipid class (a kind of Ceramides and derivatives), from SwissLipids.
SMILES: *[C@@H](O)[C@@H](NC(*COC(CCCCCCC/C=CC/C=CCCCCC)=O)=O)CO

This is omega-linoleoyloxy-O-ultra-long chain acylceramide.